EC 2.1.1.116: 3'-hydroxy-N-methyl-(S)-coclaurine 4'-O-methyltransferase

Reaction catalysed:
- (S)-3'-hydroxy-N-methylcoclaurine + S-adenosyl-L-methionine = (S)-reticuline + S-adenosyl-L-homocysteine + H(+)
Comments:
- Involved in isoquinoline alkaloid metabolism in plants.
- Has also been shown to catalyze the methylation of (RS)-laudanosoline, (S)-3'-hydroxycoclaurine and (RS)-7-O-methylnoraudanosoline.
Class: Transferases (EC 2.-.-.-) > Transferring one-carbon groups (EC 2.1.-.-) > Methyltransferases (EC 2.1.1.-)
Rhea reactions: (S)-3'-hydroxy-N-methylcoclaurine + S-adenosyl-L-methionine = (S)-reticuline + S-adenosyl-L-homocysteine + H(+) (RHEA:17789)
Pathways recorded on its proteins:
- Alkaloid biosynthesis; (S)-reticuline biosynthesis; (S)-reticuline from (S)-norcoclaurine (3)

Swiss-Prot proteins (3 in 2 organisms):
- Coptis japonica (Japanese goldthread): Q9LEL5
- Papaver somniferum (Opium poppy): 4'OMT1 (Q7XB11), 4'OMT2 (Q7XB10)
